Organism: Helicobacter pylori (strain P12)

Sub-pathway: S-adenosyl-L-methionine from L-methionine
Step 1 of 1: S-adenosylmethionine synthase, gene metK (HPP12_0198), UniProt B6JPU7, EC 2.5.1.6
  L-methionine + ATP + H2O = S-adenosyl-L-methionine + phosphate + diphosphate [RHEA:21080]
  Cofactors: Mg(2+), K(+)
  Location: Cytoplasm
  Evidence for the pathway: by sequence model

Pathway: S-adenosyl-L-methionine biosynthesis (amino-acid biosynthesis) in Helicobacter pylori (strain P12).
